L-leucine biosynthesis in Salmonella enteritidis PT4 (strain P125109)

Class: Amino-acid biosynthesis

Sub-pathway: L-leucine from 3-methyl-2-oxobutanoate
Step 1 of 4: 2-isopropylmalate synthase, gene leuA (SEN0114), UniProt B5R2K9, EC 2.3.3.13
  3-methyl-2-oxobutanoate + acetyl-CoA + H2O = (2S)-2-isopropylmalate + CoA + H(+) [RHEA:21524]
  Cofactors: Mn(2+)
  Location: Cytoplasm
  Function: Catalyzes the condensation of the acetyl group of acetyl-CoA with 3-methyl-2-oxobutanoate (2-ketoisovalerate) to form 3-carboxy-3-hydroxy-4-methylpentanoate (2-isopropylmalate).
  Evidence for the pathway: by sequence model
